ICI 118551
Rattus norvegicus, Comparative Toxicogenomics Database, MeSH C026777

ICI 118551 binds to protein:
- Adrb2 (PMID 2462161)

Interactions in context:
- [Dobutamine co-treated with ICI 118551] results in decreased expression of ADRB1 mRNA (PMID 19719783)
- [Dobutamine co-treated with ICI 118551] results in decreased expression of ADRB1 protein (PMID 19719783)
- ICI 118551 inhibits the reaction [Iodocyanopindolol binds to ADRB1 protein] (PMID 9260993)
- ICI 118551 binds to and results in decreased activity of ADRB2 protein (PMID 10344530, 10894789, 11096136)
- [ICI 118551 binds to and results in decreased activity of ADRB2 protein] inhibits the reaction [Fenoterol affects the abundance of Norepinephrine] (PMID 7969507)
- [ICI 118551 binds to and results in decreased activity of ADRB2 protein] which affects the uptake of Levodopa (PMID 10894789)
- ICI 118551 inhibits the reaction [CGP 12177 binds to ADRB2 protein] (PMID 2462161)
- ICI 118551 inhibits the reaction [Iodocyanopindolol binds to ADRB2 protein] (PMID 9260993)
- ICI 118551 inhibits the reaction [[Terbutaline binds to and results in increased activity of ADRB2 protein] which results in decreased uptake of Levodopa] (PMID 10894789)
- ICI 118551 inhibits the reaction [[Terbutaline binds to and results in increased activity of ADRB2 protein] which results in increased abundance of Dopamine] (PMID 10894789)
- ICI 118551 inhibits the reaction [Terbutaline results in increased activity of ADRB2 protein] (PMID 20054151)
- [Dobutamine co-treated with ICI 118551] results in increased expression of ADRB3 mRNA (PMID 19719783)
- [Dobutamine co-treated with ICI 118551] results in increased expression of ADRB3 protein (PMID 19719783)
- capsazepine inhibits the reaction [ICI 118551 results in increased secretion of [CALCA protein co-treated with CALCB protein]] (PMID 14764656)
- ICI 118551 results in increased secretion of [CALCA protein co-treated with CALCB protein] (PMID 14764656)
- ICI 118551 inhibits the reaction [Isoproterenol inhibits the reaction [Lipopolysaccharides results in increased expression of IL6 mRNA]] (PMID 10525314, 9688336)
- ICI 118551 inhibits the reaction [Isoproterenol inhibits the reaction [Lipopolysaccharides results in increased expression of IL6 protein]] (PMID 10525314)
- ICI 118551 inhibits the reaction [Norepinephrine results in increased expression of IL6 mRNA] (PMID 12619890)
- ICI 118551 inhibits the reaction [Terbutaline inhibits the reaction [Lipopolysaccharides results in increased expression of IL6 protein]] (PMID 11096136)
- ICI 118551 inhibits the reaction [Terbutaline promotes the reaction [Lipopolysaccharides results in increased expression of IL6 mRNA]] (PMID 11096136)
- [Dobutamine co-treated with ICI 118551] results in increased activity of MAPK1 protein (PMID 19719783)
- ICI 118551 inhibits the reaction [Terbutaline inhibits the reaction [Lipopolysaccharides results in increased activity of MAPK1 protein]] (PMID 12608646)
- [Dobutamine co-treated with ICI 118551] results in increased activity of MAPK3 protein (PMID 19719783)
- ICI 118551 inhibits the reaction [Terbutaline inhibits the reaction [Lipopolysaccharides results in increased activity of MAPK3 protein]] (PMID 12608646)
- [Dobutamine co-treated with ICI 118551] results in increased activity of MAPK9 protein (PMID 19719783)
- ICI 118551 inhibits the reaction [Dopamine inhibits the reaction [lipopolysaccharide, E. coli O26-B6 results in increased secretion of TNF protein]] (PMID 15081246)
- ICI 118551 inhibits the reaction [Isoproterenol inhibits the reaction [Lipopolysaccharides results in increased expression of TNF mRNA]] (PMID 10525314, 9688336)
- ICI 118551 inhibits the reaction [Isoproterenol inhibits the reaction [Lipopolysaccharides results in increased expression of TNF protein]] (PMID 10525314)
- ICI 118551 inhibits the reaction [Terbutaline inhibits the reaction [Lipopolysaccharides results in increased expression of TNF mRNA]] (PMID 11096136)
- ICI 118551 inhibits the reaction [Terbutaline inhibits the reaction [Lipopolysaccharides results in increased expression of TNF protein]] (PMID 10857765, 11096136)

Effects on cell and tissue processes:
- [ICI 118551 results in decreased activity of ADRB2 protein] inhibits the reaction [Norepinephrine results in increased apoptotic process], in Heart, Endothelial Cells, Cells, Cultured (PMID 14732211)
- ICI 118551 results in increased apoptotic process, in Heart Ventricles, Muscle Cells (PMID 10577992)
- ICI 118551 inhibits the reaction [Lipopolysaccharides results in increased cell death], in Retina, Cells, Cultured (PMID 12967722)
- ICI 118551 inhibits the reaction [2-Hydroxyphenethylamine results in increased lipid catabolic process], in Adipocytes, White (PMID 10344530)
- ICI 118551 inhibits the reaction [Deoxyepinephrine results in increased lipid catabolic process], in Adipocytes, White (PMID 10344530)
- ICI 118551 inhibits the reaction [Synephrine results in increased lipid catabolic process], in Adipocytes, White (PMID 10344530)
- [ICI 118551 binds to and results in decreased activity of ADRB2 protein] inhibits the reaction [Fenoterol results in decreased regulation of blood pressure], in Blood Vessels (PMID 7969507)
- ICI 118551 inhibits the reaction [Phentolamine results in decreased regulation of blood pressure], in Blood Vessels (PMID 2894880)
- ICI 118551 inhibits the reaction [[Prazosin co-treated with Idazoxan] results in decreased regulation of blood pressure], in Blood Vessels (PMID 2894880)
- ICI 118551 inhibits the reaction [Prazosin results in decreased regulation of blood pressure], in Blood Vessels (PMID 2894880)
- ICI 118551 inhibits the reaction [[Prazosin co-treated with Idazoxan] results in decreased regulation of heart rate], in Heart (PMID 2894880)
- ICI 118551 inhibits the reaction [Prazosin results in increased regulation of heart rate], in Heart (PMID 2894880)
- ICI 118551 inhibits the reaction [Cocaine results in increased vasodilation], in Hindlimb (PMID 12730277)
